Protein complexes predicted from mass spectrometry experiments, hu.MAP 3.0, confidence level 5 of 6 (1 is the highest)
Organism: Homo sapiens

Complex 10032.1: NUDT21, CRTAP, PPIB, CPSF6, P3H1, VPS37D, P3H2, EDA, TOR4A
Complex 10033.1: PHGDH, EPN2, CRTC2, CRTC3, EPN3, TNRC6B, EPN1, NUMBL
Complex 10034.1: OTUD6B, PAWR, LIMCH1
Complex 10035.1: EIF1AY, EIF1AX, ZNF622, UHRF1
Complex 10036.1: IPO13, PDIA3, ACAD10, MROH1, GBF1, GML, ARFGEF2
Complex 10037.1: NMB, INSL3, RNF123, FAM163A, UBAC1
Complex 10038.1: SETD3, TEX13B, TEX13A, CRLF2
Complex 10039.1: PDCD11, PWP2, RPS19BP1, BBX, UTP14A, SENP3
Complex 10040.1: HYAL3, CANX, CHST15, ST6GALNAC6, PTER
Complex 10041.1: MT2A, MT1A, MT1F
Complex 10042.1: PPP2R3A, SFRP4, LPP, PLEKHG2, LIMD1, ZNF580
Complex 10043.1: KDM4A, KDM4B, TCEA1, PLCB3, ARHGAP18, PUS7
Complex 10044.1: SLC39A5, ULBP3, ULBP1
Complex 10045.1: MPHOSPH10, MAGEB2, ZBTB48, ZBTB41, PURB, RPF2
Complex 10046.1: GDF9, ZNF691, NEU1
Complex 10047.1: BMPR1B, SMYD5, LAMTOR1, TPRA1
Complex 10048.1: TNNC2, IFI27L1, C9orf78
Complex 10049.1: HMGB1, SP100, RILPL1, CMIP, GPR119
Complex 10050.1: KANSL1L, PHF20L1, C9JHY2, KANSL1, DDHD1, MCRS1, PHF20, KAT8, KANSL2, DUS2, KANSL3
Complex 10051.1: IRF2, CTSS, VGLL4, IRF2BP2, IRF2BP1, TEAD3, IRF2BPL
Complex 10052.1: TRIM37, ZNF816, ZNF610
Complex 10053.1: UMAD1, CHMP2A, IST1, CHMP1B, PDCD6IP, CHMP6, TSG101, CHMP4A, CHMP4B, CHMP1A, CHMP5, CHMP2B, VPS9D1, CHMP3
Complex 10054.1: FANCG, FANCA, POU2F2, FAAP20
Complex 10055.1: CDO1, TXNRD1, LRRC58, TXNRD2
Complex 10056.1: PPIB, MCAM, NID2, LAMA4, PILRA
Complex 10057.1: PTRHD1, OR1M1, DPH5, GSX1
Complex 10058.1: AZIN1, OAZ2, OAZ1, AZIN2
Complex 10059.1: GALNT13, ADAM2, LRRC3
Complex 10060.1: PRRG1, LDLRAD4, NEDD4, ENTREP3, ENTREP1, STXBP4, HECW1, ILDR1, LDLRAD3, RNF168, ARRDC1, TMEM252, TMEM171, ARRDC3, WBP1, ITCH, NEDD4L, FAIM2, PRRG4, WWP1, NDFIP2, TMEM51, CUEDC1, WWOX, HECW2, RHBDD3
Complex 10061.1: DHRS12, F5GYL9, SPAG6, DUSP14, FOS, VSIG8, S100A3, PLCD1, PLP2, SELENBP1, CST6, SYT16, CALHM4, ATG9B, PYHIN1, HEPHL1, LYG2, DSG4, IL31RA, CSGALNACT1, LRRC15, IL38, SPRR4, SGIP1, OR51E2, SPINK5, PADI3, NEU2, CRYBG1
Complex 10062.1: SRSF5, H2BC18, ZNF384, GRWD1
Complex 10063.1: PQBP1, MFAP1, PRPF38A, UBL5, WBP11
Complex 10064.1: DDI2, CPXCR1, DDI1, NRIP3
Complex 10065.1: LYPLA2, ITGB5, IL12RB1, LOXL2
Complex 10066.1: ELP1, PLEKHN1, FAM219B, ELP2, DPH2, DPH1, ELP3
Complex 10067.1: TOMM40, GP5, SNX19
Complex 10068.1: IFNA8, UBR3, OMA1
Complex 10069.1: SRD5A2, PIK3IP1, RBM24
Complex 10070.1: UTF1, TSKS, FOXJ3
Complex 10071.1: CLGN, RPN1, RPN2, DDOST, TMEM258, DAD1, TUSC3, STT3B, LMF2, MAGT1
